Pathway figure: Molecular schematic of canonical Hippo signalling cascade in cancers
Paper: The crosstalk between lncRNAs and the Hippo signalling pathway in cancer progression. Chao Tu, et al. Cell Prolif. 2020 Sep;53(9):e12887. PMC7507458, F1
Possible Homo sapiens genes, matched automatically to the figure's text: MST1, SAV1, LATS1, LATS2
